MSX1
Organism: Homo sapiens

Complexes listed under this subunit:
PAX9-MSX1 complex: MSX1, PAX9 [CORUM, Compleat; PMID 15721141]